dicarboxylate transporter

Organism: Escherichia coli O157:H7

Subunits
Anaerobic C4-dicarboxylate transporter dcuC (dcuC, UniProt P0ABP4). Involved in C4-dicarboxylate transmembrane transporter activity. Responsible for the transport of C4-dicarboxylates during anaerobic growth.
Anaerobic C4-dicarboxylate transporter dcuA (dcuA, UniProt P0ABN5). Involved in C4-dicarboxylate transmembrane transporter activity. Responsible for the transport of C4-dicarboxylates from the periplasm across the inner membrane.
Anaerobic C4-dicarboxylate transporter dcuB (dcuB, UniProt P0ABP1). Involved in C4-dicarboxylate transmembrane transporter activity. Responsible for the transport of C4-dicarboxylates from the periplasm across the inner membrane.

Transport
L-Malic acid: Periplasmic Space => Cytosol; Succinic acid: Periplasmic Space <= Cytosol; transporter in Inner Membrane
Fumaric acid: Periplasmic Space => Cytosol; Succinic acid: Periplasmic Space <= Cytosol; transporter in Inner Membrane
L-Aspartic acid: Periplasmic Space => Cytosol; Succinic acid: Periplasmic Space <= Cytosol; transporter in Inner Membrane